Text mining of the figure suggests these Homo sapiens genes: CHST5, CHST6, B4GALT4

Caption: Hypothesized KS biosynthetic pathway in the absence of functional β3GnT7. We hypothesize that without operative β3GnT7, GlcNAc cannot be added to its Gal substrate (shown by a red X over GlcNAc) to form the KS repeating disaccharide. Without a terminal GlcNAc residue, perhaps the catalytic addition of Gal, GlcNAc, and sulfate cannot repeat as normal (red X over arrowed loop), resulting in an atypically shortened KS structure.
Paper: Keratan Sulfate Phenotype in the β-1,3-N-Acetylglucosaminyltransferase-7–Null Mouse Cornea. Stacy L. Littlechild, et al. Invest Ophthalmol Vis Sci. 2018 Mar;59(3):1641-1651. PMC5869001, F6
Pathway figure: Hypothesized KS biosynthetic pathway in the absence of functional B3GnT7
